Organism: Yersinia pestis bv. Antiqua (strain Nepal516)

Sub-pathway: AMP from ADP
Step 1 of 1: Adenylate kinase, gene adk (YPN_0971), UniProt Q1CL27, EC 2.7.4.3
  AMP + ATP = 2 ADP [RHEA:12973]
  Location: Cytoplasm
  Function: Catalyzes the reversible transfer of the terminal phosphate group between ATP and AMP. Plays an important role in cellular energy homeostasis and in adenine nucleotide metabolism.
  Evidence for the pathway: by sequence model

Sub-pathway: AMP from adenine
Step 1 of 1: Adenine phosphoribosyltransferase, gene apt (YPN_0965), UniProt Q1CL33, EC 2.4.2.7
  AMP + diphosphate = 5-phospho-alpha-D-ribose 1-diphosphate + adenine [RHEA:16609]
  Location: Cytoplasm
  Evidence for the pathway: by sequence model

Pathway: AMP biosynthesis via salvage pathway (purine metabolism) in Yersinia pestis bv. Antiqua (strain Nepal516).
